Glycosylphosphatidylinositol (GPI) anchor biosynthesis

Organism: Babesia bovis T2Bo
Source: Library of Apicomplexan Metabolic Pathways (LAMP)

Enzymes:
- Manosyltransferase - PIG M; EC Number: 2.4.1.-; Gene id: BBOV_II000550
- Manosyltransferase - PIG V; EC Number: 2.4.1.-; Gene id: BBOV_IV007380
- Dolichyl-phosphate-mannose-glycolipid a-mannosyltransferase; EC Number: 2.4.1.130; Gene id: Missing in annotation
- Phosphatidylinositol N-acetylglucosaminyltransferase; EC Number: 2.4.1.198; Gene id: BBOV_III008560
- Phosphatidylinositol N-acetylglucosaminyltransferase; EC Number: 2.4.1.198; Gene id: BBOV_III009660
- Phosphatidylinositol N-acetylglucosaminyltransferase; EC Number: 2.4.1.198; Gene id: BBOV_IV011600
- N-acetylglucosaminylphosphatidyl inositol deacetylase; EC Number: 3.5.1.89; Gene id: BBOV_III007080
- GPI-anchor transamidase; EC Number: none; Gene id: BBOV_I000200
- PIG-W; EC Number: none; Gene id: BBOV_I001780
- GPI-anchor transamidase - PIG-U; EC Number: none; Gene id: BBOV_III003450
- PIG-O; EC Number: none; Gene id: BBOV_IV001420
- GPI-anchor transamidase; EC Number: none; Gene id: BBOV_IV002530

Glycosylphosphatidylinositol anchors are glycolipids composed of phosphatidylinositol and the carbohydrate residues, glucosamine and mannose. The carbohydrates are glycosidically attached to the inositol groups. These can be attached to the C-terminal of a protein via post-translational modification. The fatty acid chains within the phosphatidylinositol residues are hydrophobic and therefore anchor proteins to membranes. The carbohydrate moieties, glucosamine and mannose are provided by the substrates UDP-N-acetyl-glucosamine and dolichyl-phosphate D-mannose from the aminosugars metabolism and dolichol metabolism pathways respectively. The synthesis of GPI anchors start at the outside of the ER membrane and the transfer of phosphoethanolamine group takes place inside of ER membrane. The proteins which are transferred to GPI anchor have a signal peptide (cleavage site, spacer and hydrophobic stretch) near the C-terminus. As they have a stretch of hydrophobic amino acids, they are attached to the ER membrane. GPI anchor transamidase cleaves the appropriate peptide bond and transfers GPI anchor to the protein. These GPI-anchored proteins process through the secretory pathway and ends up in the outer side of plasma membrane.

Sources and fates of metabolites:
- substrate Phosphatidyl-1D-myo-inositol, from Inositol phosphate metabolism
- substrate UDP-N-acetyl-glucosamine, from Aminosugars metabolism
- product Acetate, used in Pyruvate metabolism
- substrate Palmitoyl-CoA, from Phosphatidylethanolamine metabolism
- substrate Dolichyl-P-mannose, from Dolichol metabolism
- product Dolichyl-P, used in Dolichol metabolism
- substrate Phosphatidylethanolamine, from Phosphatidylethanolamine metabolism
